FLT4-NRP2 receptor complex
Homo sapiens, CORUM

NRP2 and VEGFR-3 are co-internalized in endocytic vesicles of lymphatic endothelial cells upon stimulation with VEGF-C or VEGF-D. Signaling via the complex FLT4- NRP2 is required for optimal endothelial cell migration induced by VEGF-A and VEGF-C (PMID: 16816121). Double-heterozygote Nrp2Vegfr3 mice show a reduction of lymphatic vessel sprouting and decreased lymph vessel branching in adult organs, indicating that the interaction between NRP2 and VEGFR3 (FLT4) mediates proper lymphatic vessel sprouting in response to VEGF-C (PMID: 20065093).

Synonyms: NRP2-VEGFR3 complex
Functions: angiogenesis; lymphangiogenesis; sprouting angiogenesis; receptor-mediated endocytosis; cell surface receptor protein tyrosine kinase signaling pathway; transport vesicle; regulation of cell migration; cellular response to vascular endothelial growth factor stimulus; vascular endothelial growth factor receptor signaling pathway
Cell line: HDMVEC cells, stimulated with VEGF-C or VEGF-D
Purification: affinity chromatography technology
Reference: PMID 16816121

Subunits (2):
- FLT4 (fms related receptor tyrosine kinase 4): Vascular endothelial growth factor receptor 3
- NRP2 (neuropilin 2): Neuropilin-2
